# PRR5L
Type: protein
Organism: Homo sapiens
Identifier: Q6MZQ0
Protein name: Proline-rich protein 5-like

Curated causal relations that act on it:
RFFL (E3 ubiquitin-protein ligase rififylin) destabilizes PRR5L by polyubiquitination.
  Evidence (PMID 22609986; Homo sapiens, HEK-293 cell): RFFL is an E3 ligase for PRR5L.